hexanoyl-CoA + malonyl-[ACP] + H(+) = 3-oxooctanoyl-[ACP] + CO2 + CoA
Rhea reaction RHEA:42256

Left side:
- hexanoyl-CoA [hexanoyl-CoA(4−)]: CHEBI:62620; formula C27H42N7O17P3S, charge -4; SMILES CCCCCC(=O)SCCNC(=O)CCNC(=O)[C@H](O)C(C)(C)COP(=O)([O-])OP(=O)([O-])OC[C@H]1O[C@@H](n2cnc3c(N)ncnc32)[C@H](O)[C@@H]1OP(=O)([O-])[O-]
- malonyl-[ACP]: GENERIC:9623; reactive part O-(S-malonylpantetheine-4'-phosphoryl)-L-serine residue (CHEBI:78449)
- H(+) [hydron]: CHEBI:15378; formula H, charge 1; SMILES [H+]
Right side:
- 3-oxooctanoyl-[ACP]: GENERIC:9633; reactive part O-(S-3-oxooctanoylpantetheine-4'-phosphoryl)-L-serine residue (CHEBI:78460)
- CO2 [carbon dioxide]: CHEBI:16526; formula CO2, charge 0; SMILES O=C=O
- CoA [coenzyme A(4−)]: CHEBI:57287; formula C21H32N7O16P3S, charge -4; SMILES CC(C)(COP(=O)([O-])OP(=O)([O-])OC[C@H]1O[C@@H](n2cnc3c(N)ncnc32)[C@H](O)[C@@H]1OP(=O)([O-])[O-])[C@@H](O)C(=O)NCCC(=O)NCCS
Reaction SMILES (left to right): CCCCCC(=O)SCCNC(=O)CCNC(=O)[C@H](O)C(C)(C)COP(=O)([O-])OP(=O)([O-])OC[C@H]1O[C@@H](N2C=NC3=C2N=CN=C3N)[C@H](O)[C@@H]1OP(=O)([O-])[O-].*N[C@@H](COP(=O)([O-])OCC(C)(C)[C@@H](O)C(=O)NCCC(=O)NCCSC(=O)CC(=O)[O-])C(*)=O.[H+]>>*N[C@@H](COP(=O)([O-])OCC(C)(C)[C@@H](O)C(=O)NCCC(=O)NCCSC(=O)CC(=O)CCCCC)C(*)=O.O=C=O.CC(C)(COP(=O)([O-])OP(=O)([O-])OC[C@H]1O[C@@H](N2C=NC3=C2N=CN=C3N)[C@H](O)[C@@H]1OP(=O)([O-])[O-])[C@@H](O)C(=O)NCCC(=O)NCCS
Status: approved, chemically balanced.

Enzymes curated in Swiss-Prot (6 proteins, 5 organisms):
- Bacillus subtilis (strain 168): fabHB, Beta-ketoacyl-[acyl-carrier-protein] synthase III 2 (O07600; physiological direction left-to-right; experimental; PMID:10629181); fabHA, Beta-ketoacyl-[acyl-carrier-protein] synthase III 1 (O34746; physiological direction left-to-right; experimental; PMID:10629181)
- Cutibacterium acnes (Propionibacterium acnes): fabH, Beta-ketoacyl-[acyl-carrier-protein] synthase III (P0DW99; physiological direction left-to-right; experimental; PMID:30587339)
- Mycobacterium tuberculosis (strain ATCC 25618 / H37Rv): fabH, Mycobacterial beta-ketoacyl-[acyl-carrier-protein] synthase III (P9WNG3; physiological direction left-to-right; experimental; PMID:11278743, PMID:16040614)
- Streptomyces coelicolor (strain ATCC BAA-471 / A3(2) / M145): fabH2, Beta-ketoacyl-[acyl-carrier-protein] synthase III 2 (Q9ZBV4; experimental; PMID:39913464)
- Xanthomonas campestris pv. campestris (strain 8004): fabH, Beta-ketoacyl-[acyl-carrier-protein] synthase III (Q4URQ0; physiological direction left-to-right; experimental; PMID:27595587)

Literature: PMID:10629181, PMID:11278743
